gna13b (ZFIN:ZDB-GENE-030131-8277)
Organism: Danio rerio
Type: Gene Ontology causal activity model

Annotated activities:
- gna13b acts causally upstream of or within gastrulation with mouth forming second [genetic interaction: PMID 15928205]
- gna13b acts causally upstream of or within oligodendrocyte development [genetic interaction: PMID 25607772]
- gna13b acts causally upstream of or within cell migration involved in heart development [genetic interaction: PMID 23318642]
- gna13b acts causally upstream of or within convergent extension [genetic interaction: PMID 23318642]
- gna13b acts causally upstream of or within cell migration involved in gastrulation [genetic interaction: PMID 15928205]
- gna13b acts causally upstream of or within endocardial progenitor cell migration to the midline involved in heart field formation [genetic interaction: PMID 27158029]
- gna13b acts causally upstream of or within myelination of posterior lateral line nerve axons [genetic interaction: PMID 29367382]
- gna13b acts causally upstream of or within endoderm development [genetic interaction: PMID 23318642]
- gna13b acts causally upstream of or within angiogenesis [mutant phenotype: PMID 21113681]
- gna13b acts causally upstream of or within Rho protein signal transduction [mutant phenotype: PMID 15928205]
- gna13b acts causally upstream of or within hemopoiesis [mutant phenotype: PMID 21113681]
- gna13b acts causally upstream of or within stress fiber assembly [mutant phenotype: PMID 15928205]
- gna13b acts causally upstream of or within epiboly involved in gastrulation with mouth forming second [genetic interaction: PMID 19307601]
- gna13b acts causally upstream of or within regulation of actin cytoskeleton organization [genetic interaction: PMID 19307601]
- gna13b acts causally upstream of or within unidimensional cell growth [genetic interaction: PMID 15928205]